Lymphangiomatosis
KEGG disease H01735
Category: Neoplasm

Lymphangiomatosis is a well-recognized congenital benign tumour, frequently seen in infancy and childhood, characterized by the presence of multiple lymphangiomas. The lymphangiomatosis spectrum encompasses a remarkable heterogeneity in its potential presentation, including micro- and macrocystic isolated lymphatic malformations, thoracic and intraabdominal diffuse lymphangiomatosis, and osseous and soft-tissue presentations known as Gorham disease. The disease can be considered a failure of normal lymphatic development, but the etiology remains poorly understood. Treatment has been limited to surgical resection or drainage procedures because there is no accepted effective systemic therapy.

## Subgroups
- Gorham's disease

## Classification
- Human diseases in ICD-11 classification > 02 Neoplasms > Benign neoplasms, except of lymphoid, haematopoietic, central nervous system or related tissues > Benign mesenchymal neoplasms > 2E81  Benign vascular neoplasms

## Comment
- See also H01471 Lymphangioma.

## Cross-references
- ICD-11: 2E81.1
- MeSH: D010015
- OMIM: 123880

## References
- Naguib MB et al. Lymphangiomatosis: a differential diagnosis of lytic lesions of the temporal bone. J Laryngol Otol 122:e23 (2008) doi:10.1017/S0022215108003265
- Rockson SG. Laboratory models for the investigation of lymphangiomatosis. Microvasc Res 96:64-7 (2014) doi:10.1016/j.mvr.2014.08.007
- Satria MN et al. Pulmonary lymphangiomatosis. Lymphat Res Biol 9:191-3 (2011) doi:10.1089/lrb.2011.0023
- DU MH et al. Diffuse pulmonary lymphangiomatosis: a case report with literature review. Chin Med J (Engl) 124:797-800 (2011) doi:10.3760/cma.j.issn.0366-6999.2011.05.033
- Barbagallo M et al. Splenic lymphangiomatosis associated with skeletal involvement (Gorham's disease): a new case and review of literature. Minerva Pediatr 61:231-6 (2009)
